# cysteine-rich hydrophobic domain-containing protein 1
KEGG ortholog K28184
Symbol: CHIC1

## Genes in model organisms
Homo sapiens (human): CHIC1
